Reactions and enzymes of one metabolic pathway
1. alpha-D-glucose 1-phosphate = D-glucose 6-phosphate
   enzyme: phosphoglucosamine mutase (EC 5.4.2.10) [Escherichia coli K-12 glmM; Bacillus subtilis subsp. subtilis str. 168 glmM]; phosphoglucomutase (alpha-D-glucose-1,6-bisphosphate-dependent) (EC 5.4.2.2) [Homo sapiens PGM1, PGM2; Mus musculus Pgm1, Pgm2; Saccharomyces cerevisiae S288C PGM1, PGM2; Escherichia coli K-12 pgm; Arabidopsis thaliana At1g23190, At1g70730, PGMP; Bacillus subtilis subsp. subtilis str. 168 pgcA]; phosphoacetylglucosamine mutase (EC 5.4.2.3) [Homo sapiens PGM3; Mus musculus Pgm3; Saccharomyces cerevisiae S288C PCM1; Arabidopsis thaliana DRT101]; phosphoglucomutase (glucose-cofactor) (EC 5.4.2.5); phosphomannomutase (EC 5.4.2.8) [Homo sapiens PMM1, PMM2; Mus musculus Pmm1, Pmm2; Saccharomyces cerevisiae S288C SEC53; Escherichia coli K-12 manB; Arabidopsis thaliana PMM]
   note: natural substrates
   ids: KEGG R08639; MetaCyc PHOSPHOGLUCMUT-RXN,RXN-16999; SABIO-RK 12817,7674; BRENDA BR18,BS1162
2. CTP + alpha-D-glucose 1-phosphate = diphosphate + CDP-glucose
   enzyme: glucose-1-phosphate thymidylyltransferase (EC 2.7.7.24) [Escherichia coli K-12 rfbA, rffH; Bacillus subtilis subsp. subtilis str. 168 rmlA]; glucose-1-phosphate cytidylyltransferase (EC 2.7.7.33) [Bacillus subtilis subsp. subtilis str. 168 yfnH]; UTP-glucose-1-phosphate uridylyltransferase (EC 2.7.7.9) [Homo sapiens UGP2; Mus musculus Ugp2; Saccharomyces cerevisiae S288C UGP1, YHL012W; Escherichia coli K-12 galF, galU; Arabidopsis thaliana GLCNAC1PUT2, UGP1, UGP2, UGP3; Bacillus subtilis subsp. subtilis str. 168 gtaB, yngB, ytdA]
   note: natural substrates
   ids: KEGG R00956; MetaCyc 2.7.7.33-RXN; SABIO-RK 1269; BRENDA BR47879
3. CDP-6-deoxy-alpha-D-gulose + NADP+ = CDP-4-dehydro-6-deoxy-alpha-D-gulose + NADPH + H+
   enzyme:  (EC 1.1.1)
   note: natural substrates
   ids: MetaCyc RXN-21377
4. CDP-4-dehydro-6-deoxy-alpha-D-glucose = CDP-4-dehydro-6-deoxy-alpha-D-gulose
   enzyme:  (EC 5.1.3.M8)
   note: natural substrates
   ids: MetaCyc RXN-21378
5. CDP-glucose <=> CDP-4-dehydro-6-deoxy-D-glucose + H2O
   enzyme: CDP-glucose 4,6-dehydratase (EC 4.2.1.45)
   note: natural substrates
   ids: KEGG R02426; MetaCyc CDP-GLUCOSE-46-DEHYDRATASE-RXN; BRENDA BR3396
Gene names in square brackets are Swiss-Prot proteins with that EC number.

Pathway: CDP-6-deoxy-D-gulose biosynthesis (MetaCyc pathway; reactions matched in BKMS-react)